Diethylstilbestrol
Didelphidae, Comparative Toxicogenomics Database, MeSH D004054

Diethylstilbestrol results in decreased expression of protein:
- SLC22A1 (PMID 17684116)
